Caption: Regulated intramembrane proteolysis proteins of P. aeruginosa. The model is based on currently available data and in-part inferred from the E. coli system. The C-terminal WVF motif of MucE primes the AlgW protease by binding to the PDZ domain []. Activated AlgW cleaves the periplasmic domain of MucA, releasing MucB along with a C-terminal fragment of MucA []. MucP induces site-2 cleavage []. SspA binds to the N-terminus of MucA [] bringing the fragment to the ClpXP proteasome for degradation []. The free AlgT/U [] binds to RNA polymerase (RNAP, α2ßß’w) to initiate transcription of genes in the alg regulon [] leading to alginate production. The roles of LptD, AlgO, MucD and ClpP2 (has 40 % sequence identity with ClpP) in this pathway have not yet been established. MucD is hypothesized to inhibit the interaction of the MucE with AlgW. MucB is presumed to prevent the cleavage of MucA by AlgW. The proteins, AlgO, AlgW and MucD, contain PDZ (PSD-95/Discs-large/ZO1) domains that are involved in protein–protein interactions.
Paper: Outer-membrane protein LptD (PA0595) plays a role in the regulation of alginate synthesis in Pseudomonas aeruginosa. Sundar Pandey, et al. J Med Microbiol. 2018 Aug;67(8):1139-1156. PMC6557146, F1
Pathway figure: Regulated intramembrane proteolysis proteins of P
